# Anpep
Organism: Mus musculus
Protein name: Aminopeptidase N

Ligands in cell-cell communication lists:
1. Agt (Angiotensinogen): listed by NicheNet v1; predicted